Regulon: ykkC-yxkD regulon
Species: Clostridium difficile 630
Database: RegPrecise 3
Biological process: Multidrug resistance
Regulator family: RF00442
Regulog: ykkC-yxkD - Clostridiaceae
Regulator type: RNA regulatory element
Size: 2 genes in 2 operons
Method: comparative genomics reconstruction; positions are relative to the first gene's start codon

Regulated operons:
- ykkD. Element: ATAGAGTTTTATAGG... at -175 (score 84.6). Genes: ykkD (CD0488): Quaternary ammonium compound-resistance protein sugE.
- COG3382. Element: TAATTTAGTTTTCTA... at -159 (score 81.9). Genes: COG3382 (CD2392): Solo B3/4 domain (OB-fold DNA/RNA-binding) of Phe-aaRS-beta.
